Candidate Homo sapiens genes, from OCR of the figure and alias matching: MIR337, MIR31, MIR205, MIR136, MIR21, MIR410, MIR431, MIR379, MIR127

Caption: Comprehensive analysis of known miRNAs was performed to uncover those that were increased in lung cancers relative to adjacent normal lung. (A) Initial analysis was performed in transgenic cyclin E-driven mouse models that recapitulated frequent features of human lung cancer such as presence of chromosome instability, hedgehog pathway activation, single or multiple pre-malignant and malignant (adenocarcinoma) lung lesions and even the onset of metastases. Results were confirmed and extended for a subset of highlighted miRNAs (see figure) within a panel of paired normal-malignant human lung tissues. Gain and loss of function studies were performed in murine and human lung cancer cells to explore the anti-neoplastic effects of each highlighted miRNA. This led to finding miR-31 as a key oncomir in the lung. This conclusion was made based on engineered loss of miR-31 that caused a significant reduction in lung cancer formation after transplantation of these cells into syngeneic mice, as discussed in the text. (B) Bioinformatic analysis was performed using the indicated programs shown in this panel. This uncovered the tumor suppressors (LATS2 and PPP2R2A) as regulators of the oncogenic effects of miR-31. The increase in arrow size conveys the increased stringency of selection for the highlighted miRNAs.
Paper: Involvement of MicroRNAs in Lung Cancer Biology and Therapy. Xi Liu, et al. Transl Res. ;157(4):200-208. PMC3072599, F2a
Pathway figure: Involvement of MicroRNAs in Lung Cancer Biology and Therapy
